EC 2.1.1.189: 23S rRNA (uracil(747)-C(5))-methyltransferase

Reaction catalysed:
- uridine(747) in 23S rRNA + S-adenosyl-L-methionine = 5-methyluridine(747) in 23S rRNA + S-adenosyl-L-homocysteine + H(+)
Comments:
- The enzyme specifically methylates uracil(747) at C(5) in 23S rRNA.
Class: Transferases (EC 2.-.-.-) > Transferring one-carbon groups (EC 2.1.-.-) > Methyltransferases (EC 2.1.1.-)
Rhea reactions: uridine(747) in 23S rRNA + S-adenosyl-L-methionine = 5-methyluridine(747) in 23S rRNA + S-adenosyl-L-homocysteine + H(+) (RHEA:42628)

Swiss-Prot proteins (100 in 100 organisms):
- Actinobacillus pleuropneumoniae serotype 3 (strain JL03): rlmC (B0BQ52)
- Actinobacillus pleuropneumoniae serotype 5b (strain L20): rlmC (A3N1B8)
- Actinobacillus pleuropneumoniae serotype 7 (strain AP76): rlmC (B3GXZ9)
- Actinobacillus succinogenes (strain ATCC 55618 / DSM 22257 / CCUG 43843 / 130Z): rlmC (A6VKU5)
- Bacillus subtilis (strain 168): rlmCD (O31503)
- Citrobacter koseri (strain ATCC BAA-895 / CDC 4225-83 / SGSC4696): rlmC (A8AIQ7)
- Cronobacter sakazakii (strain ATCC BAA-894) (Enterobacter sakazakii): rlmC (A7MF48)
- Edwardsiella ictaluri (strain 93-146): rlmC (C5BED3)
- Enterobacter sp. (strain 638): rlmC (A4W8M4)
- Escherichia coli (strain 55989 / EAEC): rlmC (B7LD52)
- Escherichia coli (strain ATCC 8739 / DSM 1576 / NBRC 3972 / NCIMB 8545 / WDCM 00012 / Crooks): rlmC (B1IWR3)
- Escherichia coli (strain K12 / DH10B): rlmC (B1X800)
- Escherichia coli (strain K12 / MC4100 / BW2952): rlmC (C4ZY31)
- Escherichia coli (strain K12): rlmC (P75817)
- Escherichia coli (strain SE11): rlmC (B6I8H9)
- Escherichia coli (strain SMS-3-5 / SECEC): rlmC (B1LN12)
- Escherichia coli (strain UTI89 / UPEC): rlmC (Q1RE66)
- Escherichia coli O127:H6 (strain E2348/69 / EPEC): rlmC (B7UMV1)
- Escherichia coli O139:H28 (strain E24377A / ETEC): rlmC (A7ZJS7)
- Escherichia coli O157:H7: rlmC (Q8X6Q5)
- Escherichia coli O157:H7 (strain EC4115 / EHEC): rlmC (B5YSF1)
- Escherichia coli O17:K52:H18 (strain UMN026 / ExPEC): rlmC (B7NAK5)
- Escherichia coli O1:K1 / APEC: rlmC (A1A998)
- Escherichia coli O45:K1 (strain S88 / ExPEC): rlmC (B7MHG3)
- Escherichia coli O6:H1 (strain CFT073 / ATCC 700928 / UPEC): rlmC (Q8FJE7)
- Escherichia coli O6:K15:H31 (strain 536 / UPEC): rlmC (Q0TJI9)
- Escherichia coli O7:K1 (strain IAI39 / ExPEC): rlmC (B7NPF5)
- Escherichia coli O8 (strain IAI1): rlmC (B7M7D4)
- Escherichia coli O81 (strain ED1a): rlmC (B7MQW3)
- Escherichia coli O9:H4 (strain HS): rlmC (A7ZYG2)
- Escherichia fergusonii (strain ATCC 35469 / DSM 13698 / CCUG 18766 / IAM 14443 / JCM 21226 / LMG 7866 / NBRC 102419 / NCTC 12128 / CDC 0568-73): rlmC (B7LN23)
- Glaesserella parasuis serovar 5 (strain SH0165) (Haemophilus parasuis): rlmC (B8F5M9)
- Haemophilus ducreyi (strain 35000HP / ATCC 700724): rlmC (Q7VNM5)
- Haemophilus influenzae (strain 86-028NP): rlmC (Q4QLU9)
- Haemophilus influenzae (strain ATCC 51907 / DSM 11121 / KW20 / Rd): rlmC (P44083)
- Haemophilus influenzae (strain PittEE): rlmC (A5UDB0)
- Haemophilus influenzae (strain PittGG): rlmC (A5UI99)
- Halothiobacillus neapolitanus (strain ATCC 23641 / DSM 15147 / CIP 104769 / NCIMB 8539 / c2) (Thiobacillus neapolitanus): rlmC (D0L1G3)
- Mannheimia succiniciproducens (strain KCTC 0769BP / MBEL55E): rlmC (Q65VK8)
- Pasteurella multocida (strain Pm70): rlmC (Q9CPH1)
- Pectobacterium atrosepticum (strain SCRI 1043 / ATCC BAA-672) (Erwinia carotovora subsp. atroseptica): rlmC (Q6D3S2)
- Pectobacterium carotovorum subsp. carotovorum (strain PC1): rlmC (C6DEQ3)
- Photorhabdus laumondii subsp. laumondii (strain DSM 15139 / CIP 105565 / TT01) (Photorhabdus luminescens subsp. laumondii): rlmC (Q7N6G6)
- Proteus mirabilis (strain HI4320): rlmC (B4ET17)
- Pyrococcus abyssi (strain GE5 / Orsay): PYRAB11450 (Q9UZK1)
- Pyrococcus furiosus (strain ATCC 43587 / DSM 3638 / JCM 8422 / Vc1): PF0827 (Q8U2K7)
- Pyrococcus horikoshii (strain ATCC 700860 / DSM 12428 / JCM 9974 / NBRC 100139 / OT-3): PH1259 (O58994)
- Salmonella agona (strain SL483): rlmC (B5F101)
- Salmonella arizonae (strain ATCC BAA-731 / CDC346-86 / RSK2980): rlmC (A9MIM3)
- Salmonella choleraesuis (strain SC-B67): rlmC (Q57R80)
- Salmonella dublin (strain CT_02021853): rlmC (B5FPZ6)
- Salmonella enteritidis PT4 (strain P125109): rlmC (B5QYK4)
- Salmonella newport (strain SL254): rlmC (B4T0E3)
- Salmonella paratyphi A (strain AKU_12601): rlmC (B5BBV5)
- Salmonella paratyphi A (strain ATCC 9150 / SARB42): rlmC (Q5PGN2)
- Salmonella paratyphi B (strain ATCC BAA-1250 / SPB7): rlmC (A9N824)
- Salmonella paratyphi C (strain RKS4594): rlmC (C0PXN9)
- Salmonella schwarzengrund (strain CVM19633): rlmC (B4TRN5)
- Salmonella typhi: rlmC (Q8Z841)
- Salmonella typhimurium (strain LT2 / SGSC1412 / ATCC 700720): rlmC (Q8ZQJ5)
- Serratia proteamaculans (strain 568): rlmC (A8GCB4)
- Shewanella amazonensis (strain ATCC BAA-1098 / SB2B): rlmC (A1S382)
- Shewanella baltica (strain OS155 / ATCC BAA-1091): rlmC (A3D0Y0)
- Shewanella baltica (strain OS185): rlmC (A6WS34)
- Shewanella baltica (strain OS195): rlmC (A9L1I5)
- Shewanella baltica (strain OS223): rlmC (B8E5Q5)
- Shewanella frigidimarina (strain NCIMB 400): rlmC (Q087X5)
- Shewanella halifaxensis (strain HAW-EB4): rlmC (B0TUZ2)
- Shewanella loihica (strain ATCC BAA-1088 / PV-4): rlmC (A3QB25)
- Shewanella oneidensis (strain ATCC 700550 / JCM 31522 / CIP 106686 / LMG 19005 / NCIMB 14063 / MR-1): rlmC (Q8EI67)
- Shewanella pealeana (strain ATCC 700345 / ANG-SQ1): rlmC (A8H8Q9)
- Shewanella putrefaciens (strain CN-32 / ATCC BAA-453): rlmC (A4Y9Y4)
- Shewanella sp. (strain ANA-3): rlmC (A0L0G4)
- Shewanella sp. (strain MR-4): rlmC (Q0HM20)
- Shewanella sp. (strain MR-7): rlmC (Q0HRR5)
- Shewanella sp. (strain W3-18-1): rlmC (A1RGE6)
- Shigella boydii serotype 18 (strain CDC 3083-94 / BS512): rlmC (B2TUM0)
- Shigella boydii serotype 4 (strain Sb227): rlmC (Q323P2)
- Shigella dysenteriae serotype 1 (strain Sd197): rlmC (Q32ID7)
- Shigella flexneri: rlmC (Q83S14)
- Shigella flexneri serotype 5b (strain 8401): rlmC (Q0T8K2)
- Shigella sonnei (strain Ss046): rlmC (Q3Z3S5)
- Vibrio cholerae serotype O1 (strain ATCC 39315 / El Tor Inaba N16961): rlmC (Q9KL20)
- Vibrio cholerae serotype O1 (strain ATCC 39541 / Classical Ogawa 395 / O395): rlmC (A5F0U5)
- Vibrio cholerae serotype O1 (strain M66-2): rlmC (C3LWJ3)
- Vibrio vulnificus (strain CMCP6): rlmC (Q8D4B4)
- Vibrio vulnificus (strain YJ016): rlmC (Q7MFU0)
- Xenorhabdus bovienii (strain SS-2004) (Xenorhabdus nematophila subsp. bovienii): rlmC (D3UZL8)
- Xenorhabdus nematophila (strain ATCC 19061 / DSM 3370 / CCUG 14189 / LMG 1036 / NCIMB 9965 / AN6): rlmC (D3VBF7)
- Yersinia enterocolitica serotype O:8 / biotype 1B (strain NCTC 13174 / 8081): rlmC (A1JM74)
- Yersinia pestis: rlmC (Q8ZGG1)
- Yersinia pestis (strain D106004): rlmC (D0JIM5)
- Yersinia pestis (strain Pestoides F): rlmC (A4TN73)
- Yersinia pestis bv. Antiqua (strain Angola): rlmC (A9R4V6)
- Yersinia pestis bv. Antiqua (strain Antiqua): rlmC (Q1CAC8)
- Yersinia pestis bv. Antiqua (strain Nepal516): rlmC (Q1CGA8)
- Yersinia pseudotuberculosis serotype I (strain IP32953): rlmC (Q66CN7)
- Yersinia pseudotuberculosis serotype IB (strain PB1/+): rlmC (B2K9X0)
- Yersinia pseudotuberculosis serotype O:1b (strain IP 31758): rlmC (A7FK27)
- Yersinia pseudotuberculosis serotype O:3 (strain YPIII): rlmC (B1JRJ4)
